carotegrast
Type: synthetic organic

Targets:
integrin α4β1 [ITGA4|ITGB1] (inhibitor, inhibition; pIC50 7.2; human)
integrin α4β7 [ITGA4|ITGB7] (inhibitor, inhibition; pIC50 8.5; human)
integrin, alpha 4 subunit (antigen CD49D, alpha 4 subunit of VLA-4 receptor) [ITGA4] (inhibitor, inhibition; human)